malate:quinone oxidoreductase (Malate:quinone oxidoreductase, mqo, UniProt P33940)

Organism: Escherichia coli K-12
EC: 1.1.5.4

Function:
Involved in malate dehydrogenase (quinone) activity. (S)-malate + a quinone = oxaloacetate + reduced quinone.

Reactions catalysed:
L-Malic acid + Quinone => Oxalacetic acid + Hydroquinone